Organism: Homo sapiens
Type: enzyme
EC: 2.3.2.23
Location: Cytoplasm
General function: Involved in acid-amino acid ligase activity
Specific function: Accepts ubiquitin from the E1 complex and catalyzes its covalent attachment to other proteins. In vitro catalyzes 'Lys-48'-linked polyubiquitination.
Domains: UQ_con (PF00179), RWD (PF05773)

## Reactions
Adenosine triphosphate + ubiquitin + protein lysine = Adenosine monophosphate + Pyrophosphate + protein N-ubiquityllysine (experimental data)

## Associated metabolites
Adenosine monophosphate; Pyrophosphate; Adenosine triphosphate; Phosphate

## Pathways
protein ubiquitination; Ubiquitin mediated proteolysis (map04120)

## Gene Ontology
Biological process: protein K48-linked ubiquitination
Cellular component: cytoplasm
Function: acid-amino acid ligase activity; small conjugating protein ligase activity; ligase activity, forming carbon-nitrogen bonds; catalytic activity; ligase activity
Molecular function: ATP binding; acid-amino acid ligase activity; ubiquitin-protein ligase activity
Process: regulation of protein metabolic process; post-translational protein modification; regulation of macromolecule metabolic process; protein modification process; macromolecule modification; metabolic process; macromolecule metabolic process; biological regulation; regulation of biological process; regulation of metabolic process

## References
PMID 15489334, PMID 18669648, PMID 17974005, PMID 20061386, PMID 16300736

Protein: Ubiquitin-conjugating enzyme E2 Q2 (gene UBE2Q2, UniProt Q8WVN8, HMDBP09326, locus 15q24.2); also called Ubiquitin carrier protein Q2, Ubiquitin-protein ligase Q2